# Fiber protein (UniProt P36845, HMDBP14325); also called SPIKE, Protein IV

Organism: Human adenovirus D8
Specific function: Forms spikes that protrude from each vertex of the icosahedral capsid. Interacts with host sialic acid to provide virion initial attachment to target cell. Fiber proteins are shed during virus entry, when virus is still at the cell surface.
Domains: Adeno_knob (PF00541)

## Gene Ontology
Biological process: virion attachment to host cell; cell adhesion; viral entry into host cell
Cellular component: viral capsid; host cell nucleus

## References
PMID 7831811, PMID 16160140